MNXR175967: RXN-11231.c

Reaction: 12R-HODE = (12R)-hydroxy-(9Z)-octadecenoate
Not balanced or not checked.
Compounds:
- 12R-HODE (MNXM726808; chebi:165769), C18H32O3, charge 0, SMILES CC/C=C\CC[C@@H](O)C/C=C\CCCCCCCC(=O)O
- (12R)-hydroxy-(9Z)-octadecenoate (MNXM730616; chebi:91295), C18H33O3, charge -1, SMILES CCCCCC[C@@H](O)C/C=C\CCCCCCCC(=O)[O-]

The same reaction in each source database:
- ModelSEED rxn21504 (RXN-11231.c): Ricinoleic acid = 2 H+ + densipolate
